MNXR116362: RXN-10427.c

Reaction: 3,4-dichlorobenzoic acid (MNXM14472) + a reduced two electron carrier (MNXM36) + O2 (MNXM735438) = Acceptor (MNXM8975) + 3,4-dichlorobenzoate-cis-4,5-diol (MNXM9948)
Not balanced or not checked.
EC numbers: 1.14.12; 1.14.12.-

The same reaction in each source database:
- MetaCyc RXN-10427: 3,4-dichlorobenzoate + dioxygen + a reduced two electron carrier => 3,4-dichlorobenzoate-cis-4,5-diol + an oxidized electron carrier
- ModelSEED rxn20901 (RXN-10427.c): O2 + 3,4-dichlorobenzoate + Donor-H2 = Acceptor + 3,4-dichlorobenzoate-cis-4,5-diol
